Organism: Homo sapiens

Complexes listed under this subunit:
- [this subunit] x4 [PDB; PDB:5v3p, PDB:3zjd, PDB:3zjf, PDB:2vfj, PDB:3zje, PDB:3dkb, PDB:5v3b, PDB:3zjg]

Subunit: TNFAIP3